MetaCyc pathway: α-dystroglycan glycosylation

8 reactions in ModelSEED biochemistry, ordered through shared intermediates.

1. rxn02089 | CTP:D-ribitol-5-phosphate cytidylyltransferase | CTP + H+ + Ribitol 5-phosphate <=> PPi + CDP-ribitol | EC 2.7.7.40; dG'0 -3.0 +/- 0.5 kcal/mol (eQuilibrator)
2. rxn41335 | unnamed reaction | CDP-ribitol + Rbo5P-bGalNAc-13-bGlucNAc-14-Man6P-R <=> CMP + H+ + Rbo5P-Rbo5P-GalNAc-GlucNAc-Man6P-R
3. rxn42323 | unnamed reaction | UDP-xylose + Rbo5P-Rbo5P-GalNAc-GlucNAc-Man6P-R <=> UDP + H+ | EC 2.4.2.v
4. rxn44162 | unnamed reaction | 2 UDP + 2 H+ => UDPglucuronate + UDP-xylose
5. rxn41757 | unnamed reaction | UDPglucuronate + XylGlcAXylRbo5Px2GalNAcGlucNAcMan6PR <=> UDP + H+
6. rxn44156 | unnamed reaction | UDPglucuronate + Xyl-Rbo5P-Rbo5P-GalNAc-GlucNAc-Man6P-R <=> UDP + H+ + GlcA-Xyl-Rbo5Px2-GalNAc-GlucNAc-Man6P-R
7. rxn47651 | unnamed reaction | UDP-xylose + GlcA-Xyl-Rbo5Px2-GalNAc-GlucNAc-Man6P-R <=> UDP + H+ + XylGlcAXylRbo5Px2GalNAcGlucNAcMan6PR
8. rxn46974 | unnamed reaction | CDP-ribitol + bGalNAc-13-bGlucNAc-14-Man6P-R <=> CMP + H+

Classes: Protein Glycosylation; Protein Modification; Glycan Biosynthesis; Macromolecule Modification; Glycan Pathways; Carbohydrate Biosynthesis